Rps6ka4: innate immunity interactions
Curated in InnateDB. Organism: Mus musculus.

- Eed interacts with Rps6ka4 (physical association). coimmunoprecipitation, stem cell, embryo, PMID 24457600; affinity chromatography technology, PMID 24457600